Type: protein
Organism: Homo sapiens

Curated causal relations that act on it:
1. Ub:E2 (complex: E2 conjugating enzyme, Ubiquitin) up-regulates the activity of [this protein] by ubiquitination.
  Evidence (PMID 34199813; Homo sapiens): The ubiquitination process is mediated sequentially by three classes of enzymes consisting of a Ub-activating enzyme E1, a Ub-conjugating enzyme E2, and a Ub ligase E3. Ub is first activated by E1 in an adenosine 5′-triphosphate (ATP)-dependent manner t

Regulated entity: RNF182
Identifier: Q8N6D2
Protein name: E3 ubiquitin-protein ligase RNF182